Geldanamycin biosynthetic gene cluster (DoBISCUIT) (part 2 of 2)

strain NRRL 3602 (=NBRC 14620)

- gdmF (Gelda2_00110, AY179507 61127-61900, +): putative amide synthase. 1.4 Other
  note: amide synthase; RifF homolog
  PMID 12586396: Cloning and characterization of a gene cluster for geldanamycin production in Streptomyces hygroscopicus NRRL 3602. (FEMS Microbiol Lett. , 2003) Curator's comment: ansamycin系抗生物質geldanamycin産生のgene clusterのクローニング、及び配列解析と遺伝子破壊による特性解析についての報告。 GdmF(257bp) : Amide synthase 機能実験無し。rifamycinとansamitocinのPKSで見つかったamide synthaseをコードしており、全てのproansamycin PKS産物の環化を担うと考えられている。 Related Reference ACC O52547 NITE Rifam_00260 PmId PMID 9512878: Biosynthesis of the ansamycin antibiotic rifamycin: deductions from the molecular analysis of the rif biosynthetic gene cluster of Amycolatopsis mediterranei S699. (Chem Biol. , 1998) PMID 10430893: Direct evidence that the rifamycin polyketide synthase assembles polyketide chains processively. (Proc Natl Acad Sci U S A. , 1999) PMID 11812235: Expression and purification of the rifamycin amide synthase, RifF, an enzyme homologous to the prokaryotic arylamine N-acetyltransferases. (Protein Expr Purif. , 2002) Curator's comment: Blast id41%, 8e-46 Amycolatopsis mediterranei_rifF [DoBISCUIT]amide synthase UniProt(O52547)でのproduct nameは3-amino-5-hydroxybenzoic acid synthase(AHBA synthase)とされているが、これは論文に出てくるものと配列が異なる。 --- [PMID: 9512878](1998) ansamycin系抗生物質rifamycinの生合成gene clusterの報告。 RifF(260aa): amide synthase(N-acetyl transferase) RifFは哺乳類のarylamine:acetyl-CoA acetyltransferase(EC 2.3.1.5)に明らかな相同性がある。この反応への化学的類似性から、RifFがPKSから完成したpolyketideを放出する intramolecular amide formationを担い、macrolactam構造を持つproansamycin Xが生成されることが考えられる。 このORFの上流に隣接して
- gdmM (Gelda2_00120, AY179507 61897-63534, +): putative hydroxylase. 3.1 modification hydroxylation
  note: similar to Rif19; putative FAD-dependent monooxygenase
  PMID 12586396: Cloning and characterization of a gene cluster for geldanamycin production in Streptomyces hygroscopicus NRRL 3602. (FEMS Microbiol Lett. , 2003) PMID 16085885: Insights into the biosynthesis of the benzoquinone ansamycins geldanamycin and herbimycin, obtained by gene sequencing and disruption. (Appl Environ Microbiol. , 2005) Curator's comment: [PMID: 12586396](2003) ansamycin系抗生物質geldanamycin産生のgene clusterのクローニング、及び配列解析と遺伝子破壊による特性解析についての報告。 GdmM (545aa) : Unknown 機能実験無し。 gdmL, gdmM and gdmPが、C17 hydroxylation, C12 oxidation and C4,5 unsaturationを支配しそうだが、それぞれの割り当ては実験してみないとわからない。 --- [PMID: 16085885](2005) herbimycin生合成系gene clusterのクローニングを行い、同じbenzoquinone ansamycin系のgeldanamycin のgene clusterと比較し、一部の遺伝子破壊株を作成してその生合成における関与を調べた文献。 GdmM : Flavin-dependent monooxygenase rif19のhomologであるgdmMは、hbm clusterにhomologなし。herbimycinのC-17は酸化されていない。 gdmM不活化mutantは、nonbenzoquinoid geldanamycin analog (KOS-1806)をもたらす。この化合物はherbimycinと同じようにC-17での置換がない。 よってgdmMはC-17での酸化に関与すると提唱されている。 Related Reference PmId PMID 18600054: Characterization of tailoring genes involved in the modification of geldanamycin polyketide in Streptomyces hygroscopicus JCM4427. (J Microbiol Biotechnol. , 2008) Curator's comment: <Streptomyces hygroscopicus JCM4427> geldanamycinポリケチドの修飾に関わる遺伝子について、変異株を作成し特性を調べた論文。 ・gel7(S. hygroscopicus NRRL 3602のgdmMと同等の遺伝子、GenBank未登録)破壊株では、geldanamycinは全く合成されなかったが、nonbenzoquinoid geldanamycin類似体である17-demethoxy-reblastatinが合成された。このことはgel7は少なくともbenzoquinone酸化工程の一つを支配していること
- gdmN (Gelda2_00130, AY179507 66360-64312, -): putative carbamoyltransferase. 3.4 other modification; EC 2.1.3.-
  note: putative carbamoyltransferase
  PMID 12586396: Cloning and characterization of a gene cluster for geldanamycin production in Streptomyces hygroscopicus NRRL 3602. (FEMS Microbiol Lett. , 2003) Curator's comment: ansamycin系抗生物質geldanamycin産生のgene clusterのクローニング、及び配列解析と遺伝子破壊による特性解析についての報告。 GdmN (682aa) : CT(carbamoyltransferase) kanamycin resistance geneの挿入によるgdmH geneの破壊により、geldanamycinと共に4,5-dihydro-7-descarbamoyl-7-hydroxygeldanamycinが検出されている。これはgdmHの下流にあるgdmNがリードスルー発現したため、gdmNの部分的な不活化が起こっていると考えられている。 Related Reference PmId PMID 15355082: Inactivation of the carbamoyltransferase gene refines post-polyketide synthase modification steps in the biosynthesis of the antitumor agent geldanamycin. (J Am Chem Soc. , 2004) PMID 18600054: Characterization of tailoring genes involved in the modification of geldanamycin polyketide in Streptomyces hygroscopicus JCM4427. (J Microbiol Biotechnol. , 2008) Curator's comment: <Streptomyces hygroscopicus JCM4427> geldanamycin合成クラスターの遺伝子破壊株を作成し、特性を調べた論文報告あり。 [PMID:15355082](2004) gel8(S. hygroscopicus NRRL 3602のgdmNと同等の遺伝子、GenBank未登録)破壊株は、野生株の主要代謝産物であるgeldanamycinおよび17-O-demethylgeldanamycinを全く合成しなかったが、その代わり、C-7がカルバモイル化されていない物質(4,5-dihydro-7-O-descarbamoyl-7-hydroxygeldanamycin, 4,5-dihydro-7-O-descarbamoyl-7-hydroxy-17-O-demethylgeldanamycin)が代謝産物として検出された。 →gel8はcarbamoyltransferaseをコードする遺伝子であることを裏付ける結果。 [PMID:18600054](2008) gel8&gel7(S. hygroscopicus NRRL 3602のgdmMと同等の遺伝子、GenBank未登録)破壊株は、C-4/5二重結合が無く、芳香環の修飾もC-7のcarbamoylationも無い新たなnonbenzoquinoid geldanamycinを合成した。 ACC Q06
- gdmH (Gelda2_00140, AY179507 67534-66422, -): putative glyceroyl-ACP biosynthesis protein putative 1,3-bisphospho-D-glycerate phosphatase/glyceroyltransferase. methoxymalonyl-ACP; 2.1 modification addition of extender units
  note: similar to FkbH (putative methoxymalonyl-ACP pathway protein)
  PMID 12586396: Cloning and characterization of a gene cluster for geldanamycin production in Streptomyces hygroscopicus NRRL 3602. (FEMS Microbiol Lett. , 2003) Curator's comment: ansamycin系抗生物質geldanamycin産生のgene clusterのクローニング、及び配列解析と遺伝子破壊による特性解析についての報告。 GdmH (370aa) : Methoxymalonyl-ACP biosynthesis GdmA1のmodule 2 と GdmA2のmodule 5は、2-methoxymalonateを利用する特異的なmotifsのあるAT domainsを持つ(unpublished data)。FK520とansamitocinのgene clusterで遺伝子的・機能的特徴づけされたhomologsがあることから、AT2 and AT5の基質はgdmG-gdmK genesの産物によって供給されると推定される。 gdmH破壊株(gdmNの部分的な不活化あり)はgeldanamycinと4,5-dihydro-7-descarbamoyl-7-hydroxygeldanamycinを合成した。この結果はGdmHの機能が不要であるか、その変異がパラログによりトランスに代償されることを示す。 Related Reference ACC Q1G727 NITE Oxzol_00080 PmId PMID 16895402: The bifunctional glyceryl transferase/phosphatase OzmB belonging to the HAD superfamily that diverts 1,3-bisphosphoglycerate into polyketide biosynthesis. (J Am Chem Soc. , 2006) Curator's comment: Blast id64%, 1e-130 Streptomyces albus_ozmB Glyceroyl transferase/phosphatase OzmBは、まずD-3-phosphoglyceryl-S-OzmB中間体を形成するため、glycolytic poolからD-1,3-bisphosphoglycerateを隔離し、それからD-3-glyceryl-S-OzmB種を産出するためリン酸基を除去する(phosphataseとして働く)、そして最後にpolykeide生合成のためのステージをセットするためACPにglycoryl基を移動する(glyceryl transferaseとして働く)ことが実証された。 ・D-3-phosphoglycerate, ATP, Mg2+, and D-3-phosphoglycerate kinaseとOzmBのインキュベーションは、glyceryl-S-OzmBをもたらすことを質量分析で確認。 ・OzmBのglycerate付着部位はC(266)-R-V-V(270). ・tautomycin生合成gene cluster由来TtmDのholo-ACP変換型とglyceryl-S-OzmBからglyceryl-S-TtmDをもたらすので、glyceryl-S-OzmBはACPの4'-P
- gdmI (Gelda2_00150, AY179507 68643-67531, -): putative oxidoreductase. methoxymalonyl-ACP; 2.1 modification addition of extender units
  note: similar to FkbI; putative methoxymalonyl-ACP biosynthesis pathway protein; acyl-CoA dehydrogenase homolog
  PMID 12586396: Cloning and characterization of a gene cluster for geldanamycin production in Streptomyces hygroscopicus NRRL 3602. (FEMS Microbiol Lett. , 2003) Curator's comment: ansamycin系抗生物質geldanamycin産生のgene clusterのクローニング、及び配列解析と遺伝子破壊による特性解析についての報告。 GdmI (370aa) : Methoxymalonyl-ACP biosynthesis GdmA1のmodule 2 と GdmA2のmodule 5は、2-methoxymalonateを利用する特異的なmotifsのあるAT domainsを持つ(unpublished data)。FK520とansamitocinのgene clusterで遺伝子的・機能的特徴づけされたhomologsがあることから、AT2 and AT5の基質はgdmG-gdmK genesの産物によって供給されると推定される。 GdmI に関する機能実験無し。 Related Reference ACC Q9KIE5 NITE Asco_00090 PmId PMID 14623185: Crystal structure of an Acyl-ACP dehydrogenase from the FK520 polyketide biosynthetic pathway: insights into extender unit biosynthesis. (J Mol Biol. , 2003) PMID 15179529: Engineered biosynthesis of 16-membered macrolides that require methoxymalonyl-ACP precursors in Streptomyces fradiae. (Appl Microbiol Biotechnol. , 2004) Curator's comment: Blast id66%, 1e-118 Streptomyces hygroscopicus subsp. ascomyceticus_fkbI FkbI --- [PMID: 14623185](2003) FkbI の構造解析。foldはacyl-CoA dehydrogenasesと似ている。しかし他のacyl-CoA dehydrogenasesとのsurface and substrate-binding siteの違いから、acyl-CoAよりもacyl-ACPを基質に取るのかもしれないと言っている。 --- [PMID: 15179529](2004) S.hygroscopicus由来fkbG-Kを導入することにより、S. fradiaeはmalonyl-CoA, methylmalonyl-CoA, ethylmalonyl-CoAに加えてmethoxymalonyl-ACPもPKS前駆体として利用できるようになることを、midecamycin PKS genes(最後から2番目の縮合ステップでmethoxymalonateを要求)の異種性発現産物で確認している。 ACC Q8KUG3 NITE Ansam_00170 PmId PMID 11960423: Identific
- gdmJ (Gelda2_00160, AY179507 68915-68640, -): putative acyl carrier protein. methoxymalonyl-ACP; 2.1 modification addition of extender units
  note: similar to FkbJ (ACP in methoxymalonyl-ACP biosynthesis pathway)
  PMID 12586396: Cloning and characterization of a gene cluster for geldanamycin production in Streptomyces hygroscopicus NRRL 3602. (FEMS Microbiol Lett. , 2003) PMID 17080682: Production of ansamycin polyketide precursors in Escherichia coli. (J Antibiot (Tokyo). , 2006) Curator's comment: [PMID:12586396](2003) ansamycin系抗生物質geldanamycin産生のgene clusterのクローニング、及び配列解析と遺伝子破壊による特性解析についての報告。 GdmJ (91aa) : Methoxymalonyl-ACP biosynthesis GdmA1のmodule 2 と GdmA2のmodule 5は、2-methoxymalonateを利用する特異的なmotifsのあるAT domainsを持つ(unpublished data)。FK520とansamitocinのgene clusterで遺伝子的・機能的特徴づけされたhomologsがあることから、AT2 and AT5の基質はgdmG-gdmK genesの産物によって供給されると推定される。 GdmJ に関する機能実験無し。 --- [PMID:17080682](2006) E.coliでfkbG-Kを異種性発現してmethoxymalonyl-ACPを得ている。 このうちACPをコードするfkbJをgdmJが代償できることが確認されている。 Related Reference ACC Q8KUG2 NITE Ansam_00160 PmId PMID 11960423: Identification of a set of genes involved in the formation of the substrate for the incorporation of the unusual "glycolate" chain extension unit in ansamitocin biosynthesis. (J Am Chem Soc. , 2002) PMID 11996558: Functional expression of genes involved in the biosynthesis of the novel polyketide chain extension unit, methoxymalonyl-acyl carrier protein, and engineered biosynthesis of 2-desmethyl-2-methoxy-6-deoxyerythronolide B. (J Am Chem Soc. , 2002) Curator's comment: Blast id61%, 4e-18 Actinosynnema pretiosum subsp. auranticum_asm14 Acyl carrier protein --- [PMID:11960423](2002) CoAの代わりにSNACを使い13C-labelした2-hydroxymalonyl-SNAC or 2-methoxymalony
- gdmK (Gelda2_00170, AY179507 69778-68912, -): putative oxidoreductase. methoxymalonyl-ACP; 2.1 modification addition of extender units
  note: similar to FkbK; putative methoxymalonyl-ACP biosynthesis pathway protein; 3-hydroxy-CoA dehydrogenase homolog
  PMID 12586396: Cloning and characterization of a gene cluster for geldanamycin production in Streptomyces hygroscopicus NRRL 3602. (FEMS Microbiol Lett. , 2003) Curator's comment: ansamycin系抗生物質geldanamycin産生のgene clusterのクローニング、及び配列解析と遺伝子破壊による特性解析についての報告。 GdmK (288aa) : Methoxymalonyl-ACP biosynthesis GdmA1のmodule 2 と GdmA2のmodule 5は、2-methoxymalonateを利用する特異的なmotifsのあるAT domainsを持つ(unpublished data)。FK520とansamitocinのgene clusterで遺伝子的・機能的特徴づけされたhomologsがあることから、AT2 and AT5の基質はgdmG-gdmK genesの産物によって供給されると推定される。 GdmK に関する機能実験無し。 Related Reference ACC Q9KIE3 NITE Asco_00110 PmId PMID 15179529: Engineered biosynthesis of 16-membered macrolides that require methoxymalonyl-ACP precursors in Streptomyces fradiae. (Appl Microbiol Biotechnol. , 2004) Curator's comment: Blast id61%, 2e-81 Streptomyces hygroscopicus subsp. ascomyceticus_fkbK FkbK S.hygroscopicus由来fkbG-Kを導入することにより、S. fradiaeはmalonyl-CoA, methylmalonyl-CoA, ethylmalonyl-CoAに加えてmethoxymalonyl-ACPもPKS前駆体として利用できるようになることを、midecamycin PKS genes(最後から2番目の縮合ステップでmethoxymalonateを要求)の異種性発現産物で確認している。 ACC Q8KUG1 NITE Ansam_00150 PmId PMID 11996558: Functional expression of genes involved in the biosynthesis of the novel polyketide chain extension unit, methoxymalonyl-acyl carrier protein, and engineered biosynthesis of 2-desmethyl-2-methoxy-6-deoxyerythronolide B. (J Am Chem Soc. , 2002) Curator's comment: Blast id62%, 8e-81 Actinosynnema pretiosum subsp. auranticum_asm13 3-hydroxyacyl-CoA dehydrogenase S. lividansで、AT domainsのひとつがme
- gdmG (Gelda2_00180, AY179507 70022-70678, +): putative O-methyltransferase. methoxymalonyl-ACP; 2.1 modification addition of extender units; EC 2.1.1.-
  note: similar to FkbG; putative O-methyltransferase in methoxymalonyl-ACP biosynthesis
  PMID 12586396: Cloning and characterization of a gene cluster for geldanamycin production in Streptomyces hygroscopicus NRRL 3602. (FEMS Microbiol Lett. , 2003) Curator's comment: ansamycin系抗生物質geldanamycin産生のgene clusterのクローニング、及び配列解析と遺伝子破壊による特性解析についての報告。 GdmG (218aa) : Methoxymalonyl-ACP biosynthesis GdmA1のmodule 2 と GdmA2のmodule 5は、2-methoxymalonateを利用する特異的なmotifsのあるAT domainsを持つ(unpublished data)。FK520とansamitocinのgene clusterで遺伝子的・機能的特徴づけされたhomologsがあることから、AT2 and AT5の基質はgdmG-gdmK genesの産物によって供給されると推定される。 GdmG に関する機能実験無し。 Related Reference ACC Q8KUG5 NITE Ansam_00190 PmId PMID 11996558: Functional expression of genes involved in the biosynthesis of the novel polyketide chain extension unit, methoxymalonyl-acyl carrier protein, and engineered biosynthesis of 2-desmethyl-2-methoxy-6-deoxyerythronolide B. (J Am Chem Soc. , 2002) Curator's comment: Blast id57%, 1e-45 Streptomyces hygroscopicus subsp. ascomyceticus_asm17 O-methyltransferase S. lividansで、AT domainsのひとつがmethoxymalonateに特異的なATで置換されているerythromycin PKSのカセットとasm13-17を同時発現すると、予測された位置にmethoxymalonateが取り込まれた6- deoxyerythronolide Bの派生体が産生された。よって、asm13-17はmethoxymalonyl-ACP生合成に十分である。 また、methyltransferaseをコードするasm17を削除すると、そのhydroxy類似体ではなく6-deoxyerythronolide Bが得られたので、伸長unitのmethylationはその取り込みのために必要である。 ACC P28034 PmId PMID 1894629: Molecular cloning, induction and taxonomic distribution of caffeoyl-CoA 3-O-methyltransferase, an enzyme involved in disease resistance. (J Biol Chem. , 1991) PMID 9037150: Structure of the pa
- gdmRII (Gelda2_00190, AY179507 73583-70803, -): putative LuxR family transcriptional activator. 4.1 transcriptional regulator
  note: putative transcriptional regulator; LuxR family
  PMID 12586396: Cloning and characterization of a gene cluster for geldanamycin production in Streptomyces hygroscopicus NRRL 3602. (FEMS Microbiol Lett. , 2003) Curator's comment: ansamycin系抗生物質geldanamycin産生のgene clusterのクローニング、及び配列解析と遺伝子破壊による特性解析についての報告。 GdmR2 (926aa) : Transcriptional regulation 機能実験なし。 Related Reference ACC Q06BL5 NITE Gelda_00100 PmId PMID 18214443: The LuxR family members GdmRI and GdmRII are positive regulators of geldanamycin biosynthesis in Streptomyces hygroscopicus 17997. (Arch Microbiol. , 2008) Curator's comment: BLAST id91% Streptomyces hygroscopicus(17997)_gdmRII GdmRII geldanamycin生合成clusterにあるpositive regulators GdmRI and GdmRII に関する報告。 gdmRI, gdmRII のいずれか一方の欠損株ではgeldanamycinの生産が完全に消失し、欠損した遺伝子をプラスミドで相補すると geldanamycin生産が回復する。 2つの遺伝子の転写は独立に行われ互いを制御していないこと、2つの遺伝子の転写はpolyketide骨格生合成に関与する遺伝子(pks, gdmF, gdnA-O-P)とは協調するが、PKS後修飾遺伝子であるgdmNとは協調していないことも示されている。 よって、gdmRI と gdmRII はgeldanamycin生合成経路におけるpolyketide生合成遺伝子に特異的なpositive regulatorsであると結論付けている。 ACC Q9ZGI0 NITE Pikro_00180 PmId PMID 11344155: Characterization and analysis of the PikD regulatory factor in the pikromycin biosynthetic pathway of Streptomyces venezuelae. (J Bacteriol. , 2001) PMID 18245260: Enhanced heterologous production of desosaminyl macrolides and their hydroxylated derivatives by overexpression of the pikD regulatory gene in Streptomyces venezuelae. (Appl Environ Microbiol. , 2008) PMID 26608164: Interspecies Complementation of the LuxR Family Pathway-Specific Regulator Involv
- gdmO (Gelda2_00200, AY179507 74922-73858, -): putative aminodehydroquinate synthase. AHBA; 2.2 modification addition of starter unit; EC 4.2.3.-
  note: putative aminoDHQ synthase
  PMID 12586396: Cloning and characterization of a gene cluster for geldanamycin production in Streptomyces hygroscopicus NRRL 3602. (FEMS Microbiol Lett. , 2003) PMID 16085885: Insights into the biosynthesis of the benzoquinone ansamycins geldanamycin and herbimycin, obtained by gene sequencing and disruption. (Appl Environ Microbiol. , 2005) Curator's comment: [PMID:12586396](2003) ansamycin系抗生物質geldanamycin産生のgene clusterのクローニング、及び配列解析と遺伝子破壊による特性解析についての報告。 GdmO (354aa) : AminoDHQ synthase gdmOはAHBA生合成に必要なamino dehydroquinate synthaseをコードする遺伝子としてgdm gene clusterにリストされた。 GdmO に関する機能実験なし。 --- [PMID:16085885](2005) gdm PKS clusterから30kb以上離れたところにあるgeldanamycinに関連するAHBA生合成clusterに、gdmOのparalog(=ahba-3)が含まれている。 Related Reference ACC O52549 NITE Rifam_00280 PmId PMID 11278540: Mutational analysis and reconstituted expression of the biosynthetic genes involved in the formation of 3-amino-5-hydroxybenzoic acid, the starter unit of rifamycin biosynthesis in amycolatopsis Mediterranei S699. (J Biol Chem. , 2001) Curator's comment: Blast id70%, 1e-116 Amycolatopsis mediterranei_rifG(aroB) 3-dehydroquinate synthase(EC 4.2.3.4) [DoBISCUIT]putative aminodehydroquinate synthase rifamycinと関連ansamycinsのPKS starter 3-amino-5-hydroxybenzoic acid (AHBA)の生合成経路について調査。関連遺伝子の不活化、異種性発現、中間体を基質とした反応確認など。 RifG: Aminodehydroquinate synthase rifH, -G, and -J genesの遺伝子産物は shikimate biosynthesis pathwayに関連する酵素に似ている。rifH, G, Jの各mutantは成長に影響を与えないので、shikimate pathwayに直接関連しないことがわかる。また、mutantでもrifamycin B産生をある程度保
- gdmFdx (Gelda2_00205, AY179507 75200-75003, -): putative ferredoxin. 4.5 electron carrier
  PMID 16085885: Insights into the biosynthesis of the benzoquinone ansamycins geldanamycin and herbimycin, obtained by gene sequencing and disruption. (Appl Environ Microbiol. , 2005) PMID 21682254: The missing C-17 O-methyltransferase in geldanamycin biosynthesis. (Org Lett. , 2011) Curator's comment: UniProtに該当entryなし。 --- [PMID:16085885](2005) Table4にはリストされているが、境界は指定されていない。 GdmFdx : Ferredoxin 詳細記載、機能解析なし。 --- [PMID:21682254](2011) Table S1. gdmFdx (65aa) : Ferredoxin S. hygroscopicus NRRL 3602株のgdmFdxはこの仕事でannotateされたとコメントされている。 Related Reference ACC P18325 PmId PMID 1846297: Ferredoxins from two sulfonylurea herbicide monooxygenase systems in Streptomyces griseolus. (Biochemistry. , 1991) Curator's comment: Blast id67%, 1e-16 Streptomyces griseolus_subB Ferredoxin-2(Fd-2) sulfonylurea herbicideが誘発されたStreptomyces griseolusの可溶性タンパク質フラクションより、Fd-1 と Fd-2の二種類のフェレドキシンを精製し、どちらも、aerobic mixture of NADPH、spinach ferredoxin:NADP oxidoreductase、精製したcytochrome P-450SU1とherbicide基質にsulfonylurea monooxygenase活性を復元できることが示されている。また、cytochromes P-450, P-450SU1 (CYP105A1) と P-450SU2 (CYP105B1)は、それぞれFd-1 と Fd-2の近傍に位置していることが示されている。
- gdmP (Gelda2_00210, AY179507 76433-75240, -): putative cytochrome P450. C-4,5 desaturation; 3.3 modification reduction
  note: P450 (PikC subfamily)
  PMID 12586396: Cloning and characterization of a gene cluster for geldanamycin production in Streptomyces hygroscopicus NRRL 3602. (FEMS Microbiol Lett. , 2003) Curator's comment: ansamycin系抗生物質geldanamycin産生のgene clusterのクローニング、及び配列解析と遺伝子破壊による特性解析についての報告。 GdmP (394aa) : P450 gdmP に関する機能実験無し。 gdmL, gdmM and gdmPはC17 hydroxylation, C21 oxidation and C4,5 unsaturationを支配しそうだが、mutantsや発現タンパクで確認してみないと区別できない。 Related Reference ACC Q06BL3 NITE Gelda_00120 PmId PMID 21979086: Novel 4,5-dihydro-thiazinogeldanamycin in a gdmP mutant strain of Streptomyces hygroscopicus 17997. (Biosci Biotechnol Biochem. , 2011) PMID 22849774: Identification of 4,5-dihydro-4-hydroxygeldanamycins as shunt products of geldanamycin biosynthesis. (J Nat Prod. , 2012) PMID 23656556: 19-[(1'S,4'R)-4'-Hydroxy-1'-methoxy-2'-oxopentyl]geldanamycin, a natural geldanamycin analogue from Streptomyces hygroscopicus 17997. (J Nat Prod. , 2013) Curator's comment: Blast id93%, 0.0 Streptomyces hygroscopicus 17997_gdmP GdmP --- [PMID:21979086](2011) S.hygroscopicus 17997のgdmP mutantから、4,5-dihydro-geldanamycin と 4,5-dihydro-thiazinogeldanamycin を検出。 後者は中度のanti-HSV-1-virus activityを示し、geldanamycinよりも高い水溶解度を示した。 --- [PMID:22849774](2012) GdmPはgeldanamycin生合成でdesaturaseとして働くCYP450 oxidaseである([PMID:18600054] を引用)。 S.hygroscopicus 17997株と、そのgdmP gene disruption mutantの産物を比較。 wild 17997株からのみ、 ・(4S)-4,5-dihydro-4-hydroxygeldanamycin ・(4R)-4,5-dihydro-4-hydroxygeldanamycin を同定した。これら化合物はgeldanamycinより弱い細胞毒性を示す。 また、これら化合物はgdmP mu
- gdmRI (Gelda2_00220, AY179507 79478-76590, -): putative LuxR family transcriptional activator. 4.1 transcriptional regulator
  note: putative transcriptional regulator; LuxR family
  PMID 12586396: Cloning and characterization of a gene cluster for geldanamycin production in Streptomyces hygroscopicus NRRL 3602. (FEMS Microbiol Lett. , 2003) Curator's comment: ansamycin系抗生物質geldanamycin産生のgene clusterのクローニング、及び配列解析と遺伝子破壊による特性解析についての報告。 GdmR1 (962aa) : Transcriptional regulation 機能実験なし。 Related Reference ACC Q06BL2 NITE Gelda_00130 PmId PMID 18214443: The LuxR family members GdmRI and GdmRII are positive regulators of geldanamycin biosynthesis in Streptomyces hygroscopicus 17997. (Arch Microbiol. , 2008) Curator's comment: BLAST id83% Streptomyces hygroscopicus(17997)_gdmRI GdmRI geldanamycin生合成clusterにあるpositive regulators GdmRI and GdmRII に関する報告。 gdmRI, gdmRII のいずれか一方の欠損株ではgeldanamycinの生産が完全に消失し、欠損した遺伝子をプラスミドで相補すると geldanamycin生産が回復する。 2つの遺伝子の転写は独立に行われ互いを制御していないこと、2つの遺伝子の転写はpolyketide骨格生合成に関与する遺伝子(pks, gdmF, gdnA-O-P)とは協調するが、PKS後修飾遺伝子であるgdmNとは協調していないことも示されている。 よって、gdmRI と gdmRII はgeldanamycin生合成経路におけるpolyketide生合成遺伝子に特異的なpositive regulatorsであると結論付けている。 ACC Q9ZGI0 NITE Pikro_00180 PmId PMID 11344155: Characterization and analysis of the PikD regulatory factor in the pikromycin biosynthetic pathway of Streptomyces venezuelae. (J Bacteriol. , 2001) PMID 18245260: Enhanced heterologous production of desosaminyl macrolides and their hydroxylated derivatives by overexpression of the pikD regulatory gene in Streptomyces venezuelae. (Appl Environ Microbiol. , 2008) PMID 26608164: Interspecies Complementation of the LuxR Family Pathway-Specific Regulator Involved
- Gelda2_00230 (AY179507 80231-80944, +): putative hydrolase. 5.1 general function

PKS Type: TypeI modular
Starter Unit: 3-amino-5-hydroxybenzoic acid (AHBA)
Chain Length: 8
Sugar Unit: none
Classification: Ansamycin
Activity: Antitumor, Antivirus
Composition: C29H40N2O9, Geldanamycin2

References
Cloning and characterization of a gene cluster for geldanamycin production in Streptomyces hygroscopicus NRRL 3602. Rascher A, Hu Z, Viswanathan N, Schirmer A, Reid R, Nierman WC, Lewis M, Hutchinson CR. FEMS Microbiol Lett. 218 (2003) 223-30, PMID 12586396
Insights into the biosynthesis of the benzoquinone ansamycins geldanamycin and herbimycin, obtained by gene sequencing and disruption. Rascher A, Hu Z, Buchanan GO, Reid R, Hutchinson CR. Appl Environ Microbiol. 71 (2005) 4862-71, PMID 16085885
Determination of the cryptic stereochemistry of the first PKS chain-extension step in ansamitocin biosynthesis by Actinosynnema pretiosum. Kubota T, Brunjes M, Frenzel T, Xu J, Kirschning A, Floss HG. Chembiochem. 7 (2006) 1221-5, PMID 16927319
Production of ansamycin polyketide precursors in Escherichia coli. Rude MA, Khosla C. J Antibiot (Tokyo). 59 (2006) 464-70, PMID 17080682
The missing C-17 O-methyltransferase in geldanamycin biosynthesis. Yin M, Lu T, Zhao LX, Chen Y, Huang SX, Lohman JR, Xu LH, Jiang CL, Shen B. Org Lett. 13 (2011) 3726-9, PMID 21682254